COMMD1-CCDC22-CCDC93-C16orf62 complex
Homo sapiens, CORUM

COMMD1 is directly linked to early endosomes through its interaction with a protein complex containing CCDC22, CCDC93, and C16orf62. CCDC22/CCDC93/COMMD1 interactions are not dependent on C16orf62.

Functions: early endosome; copper ion homeostasis
Disease: COMMD1 deficiency results in defective copper homeostasis.
Cell line: HEK293T cell
Purification: coimmunoprecipitation
Reference: PMID 25355947

Subunits (4):
- COMMD1 (copper metabolism domain containing 1): COMM domain-containing protein 1
- CCDC93 (CCC complex scaffolding subunit CCDC93): Coiled-coil domain-containing protein 93
- VPS35L (VPS35 endosomal protein sorting factor like): VPS35 endosomal protein-sorting factor-like
- CCDC22 (CCC complex scaffolding subunit CCDC22): Coiled-coil domain-containing protein 22
